Curated chemical-gene interactions, Comparative Toxicogenomics Database
Organism: Homo sapiens

The compound results in increased cleavage of protein:
- PARP1, SPTAN1 (PMID 21105742)

Compound: dimethyl maleate (MeSH C004780)
